A KEGG ortholog group

## Pathways
- Ribosome (map03010)

## Functional classification
- KEGG Orthology (KO) > Brite Hierarchies > Protein families: genetic information processing > Ribosome
- KEGG Orthology (KO) > Brite Hierarchies > RNA family > Non-coding RNAs
- Ribosome > Ribosomal RNAs > Plastid rRNA
- Non-coding RNAs > Ribosomal RNA > Plastid rRNA

Name of this ortholog: chloroplast 5S ribosomal RNA
KEGG ortholog K28351
Symbol: rrn5

## Genes in model organisms
- Arabidopsis thaliana (thale cress): ArthCr091
- Oryza sativa japonica (Japanese rice): OrsajCr116, OrsajCr117

## References
- Delihas N et al. The nucleotide sequence of the chloroplast 5S ribosomal RNA from spinach. Nucleic Acids Res 9:2801-5 (1981) PMID:7279661
